RHEA:76255: a 5'-end 2'-deoxyribose-2'-deoxyribonucleotide-DNA = (2E,4S)-4-hydroxypenten-2-al-5-phosphate + a 5'-end 5'-phospho-2'-deoxyribonucleoside-DNA + H(+)

Left side:
- a 5'-end 2'-deoxyribose-2'-deoxyribonucleotide-DNA: GENERIC:18657; reactive part a 5'-end 2'-deoxyribose-deoxyribonucleotide residue (CHEBI:195194)
Right side:
- (2E,4S)-4-hydroxypenten-2-al-5-phosphate [(2E,4S)-4-hydroxypenten-2-al-5-phosphate(2−)]: CHEBI:195195; formula C5H7O6P, charge -2; SMILES O=C/C=C/[C@H](O)COP(=O)([O-])[O-]
- a 5'-end 5'-phospho-2'-deoxyribonucleoside-DNA: GENERIC:13180; reactive part 5'-phosphate 2'-deoxynucleoside residue (CHEBI:136412)
- H(+) [hydron]: CHEBI:15378; formula H, charge 1; SMILES [H+]
Reaction SMILES (left to right): *O[C@H]1C[C@H](*)O[C@@H]1COP(=O)([O-])O[C@H]1C[C@H](O)O[C@@H]1COP(=O)([O-])[O-]>>O=C/C=C/[C@H](O)COP(=O)([O-])[O-].*O[C@H]1C[C@H](*)O[C@@H]1COP(=O)([O-])[O-].[H+]
Status: approved, chemically balanced.
Gene Ontology function: GO:0051575 5'-deoxyribose-5-phosphate lyase activity
Cross-references: EcoCyc RXN-21279; MetaCyc RXN-21279

Enzymes curated in Swiss-Prot (9 proteins, 6 organisms):
- Homo sapiens (Human): POLB, DNA polymerase beta (P06746; experimental; PMID:9572863, PMID:9614142); POLG, DNA polymerase subunit gamma-1 (P54098; physiological direction left-to-right; experimental; PMID:9770471)
- Bos taurus (Bovine): POLB, DNA polymerase beta (Q27958; by similarity)
- Danio rerio (Zebrafish) (Brachydanio rerio): polb, DNA polymerase beta (Q6DRD3; by similarity)
- Mus musculus (Mouse): Polg, DNA polymerase subunit gamma-1 (P54099; physiological direction left-to-right; by similarity); Polb, DNA polymerase beta (Q8K409; by similarity)
- Rattus norvegicus (Rat): Polb, DNA polymerase beta (P06766; by similarity); Polg, DNA polymerase subunit gamma-1 (Q9QYV8; physiological direction left-to-right; by similarity)
- Xenopus laevis (African clawed frog): polb, DNA polymerase beta (O57383; by similarity)

Literature: PMID:9614142, PMID:11251121
